2,2-dithiobis(4,6-dichlorophenol)
Homo sapiens, Comparative Toxicogenomics Database, MeSH C038090

Interactions in context:
- GNPAT gene SNP affects the susceptibility to 2,2-dithiobis(4,6-dichlorophenol) (PMID 25622337)
- SLC30A10 gene SNP affects the susceptibility to 2,2-dithiobis(4,6-dichlorophenol) (PMID 25622337)
